A biochemical reaction

[Equation]
L-Histidine + 2-Oxoglutarate <=> Imidazol-5-yl-pyruvate + L-Glutamate

[Compounds]
- L-Glutamate (C00025, C5H9NO4)
- 2-Oxoglutarate (C00026, C5H6O5)
- L-Histidine (C00135, C6H9N3O2)
- Imidazol-5-yl-pyruvate (C03277, C6H6N2O3)

[Substrate-product pairs]
- L-Glutamate / 2-Oxoglutarate (RC00006)
- L-Histidine / Imidazol-5-yl-pyruvate (RC00006)

[Pathways]
- Histidine metabolism (map00340)
- Metabolic pathways (map01100)

The reaction described above: L-histidine:2-oxoglutarate aminotransferase
KEGG reaction R01161

[Enzymes]
- histidine transaminase (EC 2.6.1.38)

[Cross-references]
- RHEA: 16568
